Retronecine (cpd03687) in ModelSEED biochemistry

formula C8H14NO2, charge 1, mass 155.0; SMILES OCC1=CC[NH+]2CC[C@@H](O)[C@@H]12; InChIKey HJSJELVDQOXCHO-HTQZYQBOSA-O

KEGG C06177; MetaCyc CPD-13504

Formed in:
- Trachelanthamidine => Retronecine (rxn04556)
Consumed in:
- 2 L-Isoleucine + Retronecine <=> Senecionine (rxn04557)